MNXR189572: Exchange of GM2-pool

Reaction: GM2-pool (MNXM1103861) [side 1] = GM2-pool (MNXM1103861) [side 2]
Mass and charge balanced. Transport between compartments.
Compounds:
- GM2-pool (MNXM1103861; biggM:HC02160), C50H86N3O26*, charge 0, SMILES [*]C(=O)N[C@@H](CO[C@@H]1O[C@H](CO)[C@@H](O[C@@H]2O[C@H](CO)[C@H](O[C@@H]3O[C@H](CO)[C@H](O)[C@H](O)[C@H]3NC(C)=O)[C@H](O[C@]3(C(=O)O)C[C@H](O)[C@@H](NC(C)=O)[C@H]([C@H](O)[C@H](O)CO)O3)[C@H]2O)[C@H](O)[C@H]1O)[C@H](O)/C=C/CCCCCCCCCCCCC

The same reaction in each source database:
- BiGG EX_HC02160_e (Exchange of GM2-pool): GM2-pool [model boundary] = GM2-pool [extracellular]
